# ins-26
Organism: Caenorhabditis elegans

Receptors in cell-cell communication lists:
daf-2 (Insulin-like receptor): listed by Armingol 2022; Insulin signaling; secreted; ILP to IGFR; literature supported